1-deoxy-D-xylulose 5-phosphate biosynthesis in Escherichia coli O81 (strain ED1a)

Class: Metabolic intermediate biosynthesis

Sub-pathway: 1-deoxy-D-xylulose 5-phosphate from D-glyceraldehyde 3-phosphate and pyruvate
Step 1 of 1: 1-deoxy-D-xylulose-5-phosphate synthase, gene dxs (ECED1_0443), UniProt B7MQD5, EC 2.2.1.7
  D-glyceraldehyde 3-phosphate + pyruvate + H(+) = 1-deoxy-D-xylulose 5-phosphate + CO2 [RHEA:12605]
  Cofactors: Mg(2+), thiamine diphosphate
  Evidence for the pathway: by sequence model
